Pathway figure: OXR1-mediated Oxidative Stress Resistance Model
Paper: Preventing Neurodegeneration by Controlling Oxidative Stress: The Role of OXR1. Michael R. Volkert, et al. Front Neurosci. 2020;14:611904. PMC7770112, F3
Automatic matches of the figure's words to Homo sapiens gene names (unchecked): GPI, GNPDA1, OXR1, HCRTR1, PDHX, PRORSD1P, TP53, TP63, TP73, TARDBP

Caption: OXR1-mediated Oxidative Stress Resistance Model. Based on our current understanding, OXR1 functions in multiple pathways that contribute to oxidative stress resistance. In this model cells experience oxidative stress, either due to external or internal factors affecting ROS levels and respond in an OXR1-dependent fashion. Mitochondria are required for OXR1 function () (upper left). When oxidative stress occurs, mitochondrial bound and/or cytoplasmic OXR1 forms act as sensors that respond to the signal (possibly ROS) and triggers downstream protective pathways. Pathways shown with solid lines are supported by multiple lines of evidence. Dashed lines represent hypothetical pathways. The red arrows indicate pathways involved in activation or repression of gene expression. One set of red arrows illustrate direct protein-protein interactions of OXR1 with transcription factors to alter gene expression. A second red pathway indicates regulation by OXR1 interaction with PRMT5, PRMT1 and possibly other PRMT proteins. PRMT proteins methylate histones and modulate chromatin structure and proteins other than histones, possibly including transcription factors. Blue arrows depict the PRMT5 activation of p53 to arrest the cell cycle, which is necessary for efficient DNA repair and regulation of apoptosis (). Green arrows depict interactions of OXR1 with other proteins to modulate their activities (, ; ; ).
